Unravelling the progressive pathophysiology of idiopathic pulmonary fibrosis
Unravelling the progressive pathophysiology of idiopathic pulmonary fibrosis. Andreas Günther, et al. Eur Respir Rev. 2012 Jun;21(124):152-160. PMC9487300, F7

Current therapeutic approaches targeting profibrotic signalling pathways. Those pathways potentially leading to fibrosis have been used to develop targeted therapies for idiopathic pulmonary fibrosis treatment. Some potential therapies, which have had success in other disease areas, have failed. For example, tumour necrosis factor (TNF)-α blockers (e.g. etanercept) have been shown to be ineffective, and it appears that there is no significant role for agents that act on the endothelin pathway (e.g. bosentan). Therapies targeting anti-fibrotic and growth factor pathways are currently being developed. TGF-β: transforming growth factor-β; PGE2: prostaglandin E2; PDGF: platelet-derived growth factor; CTGF: connective tissue growth factor; TF: transcription factor; HGF: hepatocyte growth factor; TIMP: tissue inhibitor of metalloproteinases; PAI-1: plasminogen activator inhibitor-1; uPA: urokinase-type plasminogen activator; MMP: matrix metalloproteinases; ROS: reactive oxygen species; TH2: T-helper 2 cell; IL: interleukin; IFN: interferon. Reproduced from [] with permission from the publisher.

Automatic matches of the figure's words to Homo sapiens gene names (unchecked): TNF, HGF, TF, IL13, IL4
